# SIGLEC8
Organism: Homo sapiens
Protein name: Sialic acid-binding Ig-like lectin 8

Ligands in cell-cell communication lists:
- MXRA5 (Matrix-remodeling-associated protein 5): listed by Cellinker (via LIANA), LIANA consensus, NicheNet v2
- TREML4 (Trem-like transcript 4 protein): listed by Cellinker (via LIANA), LIANA consensus, NicheNet v2
- CD6 (T-cell differentiation antigen CD6): listed by Cellinker (via LIANA), NicheNet v2
- NRXN2 (Neurexin-2): listed by Cellinker (via LIANA), NicheNet v2
- NTNG1 (Netrin-G1): listed by Cellinker (via LIANA), NicheNet v2
- SIGLEC7 (Sialic acid-binding Ig-like lectin 7): listed by Cellinker (via LIANA), NicheNet v2
- IL4R (Interleukin-4 receptor subunit alpha): listed by Cellinker (via LIANA)
- KIAA0319L (Dyslexia-associated protein KIAA0319-like protein): listed by NicheNet v2
- LRRC4C (Leucine-rich repeat-containing protein 4C): listed by NicheNet v2
- NCR1 (Natural cytotoxicity triggering receptor 1): listed by Cellinker (via LIANA)
- NTRK3 (NT-3 growth factor receptor): listed by Cellinker (via LIANA)
- PTPRO (Receptor-type tyrosine-protein phosphatase O): listed by Cellinker (via LIANA)
- SIGLEC8 (Sialic acid-binding Ig-like lectin 8): listed by NicheNet v2
- TEX101 (Testis-expressed protein 101): listed by NicheNet v2
- TFF1 (Trefoil factor 1): listed by NicheNet v1; predicted